Phosphoinositide 3-kinase (PI3K)/protein kinase B (AKT)/mTOR pathway adapted from figure 2 of [] and figure 1 of []
PIM Kinases and Their Relevance to the PI3K/AKT/mTOR Pathway in the Regulation of Ovarian Cancer. Aziz Ur Rehman Aziz, et al. Biomolecules. 2018 Mar;8(1):7. PMC5871976, F2

Phosphoinositide 3-kinase (PI3K)/protein kinase B (AKT)/mTOR pathway adapted from figure 2 of [] and figure 1 of []. Insulin receptor substrate (IRS), phosphatase and tensin homolog (PTEN), phosphatidylinositol bisphosphate (PIP2), phosphatidylinositol trisphosphate (PIP3), tuberous sclerosis (TSC), Ras homolog enriched in brain (Rheb), S6 kinase beta-1 (S6K1).

Text mining of the figure suggests these Homo sapiens genes: PTEN, RHEB, TSC2, TSC1
